Pathway: gluconeogenesis
Organism: Hordeum vulgare (Barley)

Class: Carbohydrate biosynthesis

Member: Triosephosphate isomerase, cytosolic, UniProt P34937, EC 5.3.1.1
  D-glyceraldehyde 3-phosphate = dihydroxyacetone phosphate [RHEA:18585]
  Location: Cytoplasm
